A drug

## Properties
Formula: C5H11NO2S
Exact mass: 149.0511
Mol weight: 149.21

## Efficacy
Antidote, Antirheumatic, Chelating agent

## Diseases
Wilson's disease

## Class
Anti-inflammatory
DG01985  Disease modifying anti-rheumatic drug (DMARD)
Vitamin and mineral
DG01692  Chelator

The drug described above: Penicillamine (JAN/USP/INN)
KEGG drug D00496
Also called: Cuprimine (TN); Depen (TN)

## Products
PENICILLAMINE (ANI Pharmaceuticals), PENICILLAMINE (Actavis Pharma), PENICILLAMINE (Apotex Corp.), PENICILLAMINE (Breckenridge Pharmaceutical), PENICILLAMINE (Bryant Ranch Prepack), PENICILLAMINE (Dr. Reddy's Laboratories), PENICILLAMINE (Endo USA), PENICILLAMINE (Endo USA), PENICILLAMINE (Granules Pharmaceuticals), PENICILLAMINE (Lupin Pharmaceuticals), PENICILLAMINE (Navinta LLC), PENICILLAMINE (Oceanside Pharmaceuticals), PENICILLAMINE (Proficient Rx LP)

## Classification
Anatomical Therapeutic Chemical (ATC) classification > M MUSCULO-SKELETAL SYSTEM > M01 ANTIINFLAMMATORY AND ANTIRHEUMATIC PRODUCTS > M01C SPECIFIC ANTIRHEUMATIC AGENTS > M01CC Penicillamine and similar agents > M01CC01 Penicillamine
USP drug classification > Electrolytes/Minerals/Metals/Vitamins > Electrolyte/Mineral/Metal Modifiers > Penicillamine
USP drug classification > Genitourinary Agents > Genitourinary Agents, Other > Penicillamine
Therapeutic category of drugs in Japan > 3  Agents affecting metabolism > 39  Other agents affecting metabolism > 392  Antidotes > 3929  Others
Therapeutic category of drugs in Japan > 4  Agents affecting cellular function > 44  Allergic agents > 443  Nonspecific immunogen preparations > 4430  Nonspecific immunogen preparations
Drug groups > Anti-inflammatory > DG01985  Disease modifying anti-rheumatic drug (DMARD) > DG00763  Penicillamine
Drug groups > Vitamin and mineral > DG01692  Chelator > DG00763  Penicillamine
Drug classes > Antirheumatic agent > DG01985  Disease modifying anti-rheumatic drug (DMARD)

## Comment
Same as: C07418
Therapeutic category: 3929 4430
ATC code: M01CC01
Chemical structure group: DG00763
Product (DG00763): D00496<JP/US>

## Cross-references
CAS: 52-67-5
PubChem: 7847562
ChEBI: 7959
PDB-CCD: LEI[PDBj]
LigandBox: D00496
NIKKAJI: J9.116B
